enabled by pkma Drer
GO-CAM causal activity model. Organism: Danio rerio.
Gene products: pkma, pkmb

Activities:
1. activity of pkma [genetic interaction: PMID 30301887]
   part of: sprouting angiogenesis [PMID 30301887]
2. activity of pkmb [genetic interaction: PMID 30301887]
   part of: sprouting angiogenesis [PMID 30301887]